PI3K-AKT signaling pathway plays a central role in anti-TAO system of SP
Mechanisms of Spica Prunellae against thyroid-associated Ophthalmopathy based on network pharmacology and molecular docking. Yuhan Zhang, et al. BMC Complement Med Ther. 2020;20:229. PMC7372882, F7

The PI3K-AKT signaling pathway plays a central role in anti-TAO system of SP. The red nodes represent key targets, the yellow nodes represent overlapping targets of SP and TAO targets, and the green nodes represent the other targets in PI3K-AKT signaling pathway. Grey ellipses represent important pathways associated with TAO and mediated by PI3K-AKT pathway as well

Possible Homo sapiens genes, matched automatically to the figure's text: GRB2, VEGFA, MAPK3, INS, INSR, EGF, FASLG, FAS, CASP10, CASP7, IRS1, BCL2L1, PTEN, BAD, BCL2, RAC1, IL2, MCL1, MAK, TNF, PTGS2, ITGB4, CXCL2, MDM2
